MNXR188555: O-antigen Acetyl-Transferase

Reaction: acetyl-CoA + Undecaprenyl diphosphate galactose-rhamnose-mannose-abequose = Undecaprenyl diphosphate galactose-rhamnose-mannose-abequose-acetyl + CoA
Not balanced or not checked.
Compounds:
- acetyl-CoA (MNXM1104266; chebi:57288), C23H34N7O17P3S, charge -4, SMILES CC(=O)SCCNC(=O)CCNC(=O)[C@H](O)C(C)(C)COP(=O)([O-])OP(=O)([O-])OC[C@H]1O[C@@H](N2C=NC3=C2N=CN=C3N)[C@H](O)[C@@H]1OP(=O)([O-])[O-]
- Undecaprenyl diphosphate galactose-rhamnose-mannose-abequose (MNXM145572; biggM:udcpo4)
- Undecaprenyl diphosphate galactose-rhamnose-mannose-abequose-acetyl (MNXM146456; biggM:udcpo5)
- CoA (MNXM727276; chebi:57287), C21H32N7O16P3S, charge -4, SMILES CC(C)(COP(=O)([O-])OP(=O)([O-])OC[C@H]1O[C@@H](N2C=NC3=C2N=CN=C3N)[C@H](O)[C@@H]1OP(=O)([O-])[O-])[C@@H](O)C(=O)NCCC(=O)NCCS

The same reaction in each source database:
- BiGG OACT (O-antigen Acetyl-Transferase): Coenzyme A + Undecaprenyl diphosphate galactose-rhamnose-mannose-abequose-acetyl = Acetyl-CoA + Undecaprenyl diphosphate galactose-rhamnose-mannose-abequose
- ModelSEED rxn30505 (O-antigen Acetyl-Transferase; OACT): Acetyl-CoA + Undecaprenyl diphosphate galactose-rhamnose-mannose-abequose = CoA + Undecaprenyl diphosphate galactose-rhamnose-mannose-abequose-acetyl
